# C1b-C2b:*-*:C1d+C5a-C2c+C5a; C1d-C2c:O1a-*:C1a+C1a+C1b-C1a+C1a+C2b
KEGG reaction class RC01086 (atom-type changes at the reaction centre, the different atoms and the matched atoms)

Substrate-product pairs
* 3-Methylcrotonyl-CoA / 3-Hydroxyisovaleryl-CoA

Reactions
* 3-Hydroxyisovaleryl-CoA <=> 3-Methylcrotonyl-CoA + H2O (R04137)

Pathways
* Valine, leucine and isoleucine degradation (rn00280)
* Metabolic pathways (rn01100)

Orthologs
* enoyl-CoA hydratase [EC:4.2.1.17] (K01692)
* 3-hydroxyacyl-CoA dehydrogenase / enoyl-CoA hydratase / 3-hydroxybutyryl-CoA epimerase [EC:1.1.1.35 4.2.1.17 5.1.2.3] (K01782)
* 3-hydroxyacyl-CoA dehydrogenase / enoyl-CoA hydratase / 3-hydroxybutyryl-CoA epimerase / enoyl-CoA isomerase [EC:1.1.1.35 4.2.1.17 5.1.2.3 5.3.3.8] (K01825)
* enoyl-CoA hydratase [EC:4.2.1.17] (K07511)
* enoyl-CoA hydratase / 3-hydroxyacyl-CoA dehydrogenase / 3,2-trans-enoyl-CoA isomerase [EC:4.2.1.17 1.1.1.35 5.3.3.8] (K07514)
* enoyl-CoA hydratase / long-chain 3-hydroxyacyl-CoA dehydrogenase [EC:4.2.1.17 1.1.1.211] (K07515)
